MNXR158675: 3-Hydroxyacyl Coenzyme A Dehydrogenase

Reaction: NADH + 3-oxo-(15Z)-tetracosenoyl-CoA + H(+) = 3(S)-hydroxy-cis-15-tetracosaenoyl-CoA + NAD(+)
Mass and charge balanced.
Compounds:
- NADH (MNXM10; chebi:57945), C21H27N7O14P2, charge -2, SMILES NC(=O)C1=CN([C@@H]2O[C@H](COP(=O)([O-])OP(=O)([O-])OC[C@H]3O[C@@H](N4C=NC5=C4N=CN=C5N)[C@H](O)[C@@H]3O)[C@@H](O)[C@H]2O)C=CC1
- 3-oxo-(15Z)-tetracosenoyl-CoA (MNXM145943; chebi:74071), C45H74N7O18P3S, charge -4, SMILES CCCCCCCC/C=C\CCCCCCCCCCCC(=O)CC(=O)SCCNC(=O)CCNC(=O)[C@H](O)C(C)(C)COP(=O)([O-])OP(=O)([O-])OC[C@H]1O[C@@H](N2C=NC3=C2N=CN=C3N)[C@H](O)[C@@H]1OP(=O)([O-])[O-]
- H(+) (MNXM1; mnx:PROTON), H, charge 1, SMILES [H+]
- 3(S)-hydroxy-cis-15-tetracosaenoyl-CoA (MNXM163174; biggM:CE5157), C45H76N7O18P3S, charge -4, SMILES CCCCCCCCC=CCCCCCCCCCCCC(O)CC(=O)SCCNC(=O)CCNC(=O)C(O)C(C)(C)COP(=O)([O-])OP(=O)([O-])OCC1O[C@H](N2C=NC3=C2N=CN=C3N)C(O)C1OP(=O)([O-])[O-]
- NAD(+) (MNXM8; chebi:57540), C21H26N7O14P2, charge -1, SMILES NC(=O)C1=CC=C[N+]([C@@H]2O[C@H](COP(=O)([O-])OP(=O)([O-])OC[C@H]3O[C@@H](N4C=NC5=C4N=CN=C5N)[C@H](O)[C@@H]3O)[C@@H](O)[C@H]2O)=C1

The same reaction in each source database:
- BiGG HMR_3332 (3-Hydroxyacyl Coenzyme A Dehydrogenase): H+ + Nicotinamide adenine dinucleotide - reduced + 3-oxo-cis-15-tetracosaenoyl-CoA = Nicotinamide adenine dinucleotide + 3(S)-hydroxy-cis-15-tetracosaenoyl-CoA
- VMH HMR_3332: Nicotinamide adenine dinucleotide + 3(S)-hydroxy-cis-15-tetracosaenoyl-CoA => h + Nicotinamide adenine dinucleotide - reduced + 3-oxo-cis-15-tetracosaenoyl-CoA
